Organism: Homo sapiens

Complexes listed under this subunit:
- [this subunit] x2 [PDB; PDB:6w6f, PDB:1zq9, PDB:6w6c]

Subunit: DIMT1